Pathway figure: Cell signalling influences immune response and resistance to immunotherapy
Paper: Immunotherapeutic Targets and Therapy for Renal Cell Carcinoma. Pierangela Sepe, et al. Immunotargets Ther. 2020;9:273-288. PMC7671463, F3
Candidate Homo sapiens genes, from OCR of the figure and alias matching: IFNG, CTNNB1, MTOR

Caption: Cell signalling influences immune response and resistance to immunotherapy. Beta-catenin pathway is a canonical oncogenic pathway. Its constitutive activation might be involved in resistance to ICIs through T-cell exclusion. Abnormalities in the MAPK pathway promote oncogenesis in multiple tumors through expression of VEGF and multiple other inhibitory cytokines, resulting in immune evasion. IFNgamma signaling induces the expression of PD-L1 on tumor cells conferring adaptive resistance to tumor cells.
